Protoporphyrin-IX biosynthesis in Roseiflexus sp. (strain RS-1)

Class: Porphyrin-containing compound metabolism

Sub-pathway: 5-aminolevulinate from L-glutamyl-tRNA(Glu)
Step 1 of 2: Glutamyl-tRNA reductase, gene hemA (RoseRS_1746), UniProt A5UU33, EC 1.2.1.70
  (S)-4-amino-5-oxopentanoate + tRNA(Glu) + NADP(+) = L-glutamyl-tRNA(Glu) + NADPH + H(+) [RHEA:12344]
  Function: Catalyzes the NADPH-dependent reduction of glutamyl-tRNA(Glu) to glutamate 1-semialdehyde (GSA).
  Evidence for the pathway: by sequence model
Step 2 of 2: Glutamate-1-semialdehyde 2,1-aminomutase, gene hemL (RoseRS_1753), UniProt A5UU40, EC 5.4.3.8
  (S)-4-amino-5-oxopentanoate = 5-aminolevulinate [RHEA:14265]
  Cofactors: pyridoxal 5'-phosphate
  Location: Cytoplasm
  Evidence for the pathway: by sequence model

Sub-pathway: coproporphyrinogen-III from 5-aminolevulinate
Step 2 of 4: Porphobilinogen deaminase, gene hemC (RoseRS_1750), UniProt A5UU37, EC 2.5.1.61
  4 porphobilinogen + H2O = hydroxymethylbilane + 4 NH4(+) [RHEA:13185]
  Cofactors: dipyrromethane
  Evidence for the pathway: by sequence model
Step 4 of 4: Uroporphyrinogen decarboxylase, gene hemE (RoseRS_1748), UniProt A5UU35, EC 4.1.1.37
  uroporphyrinogen III + 4 H(+) = coproporphyrinogen III + 4 CO2 [RHEA:19865]
  Location: Cytoplasm
  Evidence for the pathway: by sequence model
